Organism: Bacillus subtilis 168
Source: SubtiWiki

Genes in order:
1. yhfP (BSU_10320): putative quinone oxidoreductase
2. yhfQ (BSU_10330): iron/ citrate ABC transporter (solute-binding protein)

Operon: yhfP to yhfQ operon
